Organism: Alcanivorax borkumensis (strain ATCC 700651 / DSM 11573 / NCIMB 13689 / SK2)

Sub-pathway: malonyl-CoA from acetyl-CoA
Step 1 of 1: Acetyl-coenzyme A carboxylase carboxyl transferase subunit alpha, gene accA (ABO_1159), UniProt Q0VQE1, EC 2.1.3.15
  N(6)-carboxybiotinyl-L-lysyl-[protein] + acetyl-CoA = N(6)-biotinyl-L-lysyl-[protein] + malonyl-CoA [RHEA:54728]
  Location: Cytoplasm
  Function: Component of the acetyl coenzyme A carboxylase (ACC) complex. First, biotin carboxylase catalyzes the carboxylation of biotin on its carrier protein (BCCP) and then the CO(2) group is transferred by the carboxyltransferase to acetyl-CoA to form malonyl-CoA.
  Evidence for the pathway: by sequence model
Step 1 of 1: Acetyl-coenzyme A carboxylase carboxyl transferase subunit beta, gene accD (ABO_1459), UniProt Q0VPJ1, EC 2.1.3.15
  N(6)-carboxybiotinyl-L-lysyl-[protein] + acetyl-CoA = N(6)-biotinyl-L-lysyl-[protein] + malonyl-CoA [RHEA:54728]
  Cofactors: Zn(2+)
  Location: Cytoplasm
  Evidence for the pathway: by sequence model

Pathway: malonyl-CoA biosynthesis (lipid metabolism) in Alcanivorax borkumensis (strain ATCC 700651 / DSM 11573 / NCIMB 13689 / SK2).
